# HypR regulon

Organism: Sinorhizobium meliloti 1021
Source: RegPrecise 3
Regulator type: Transcription factor
Regulation mode: activator (repressor)
Size: 14 genes in 5 operons
Method: comparative genomics reconstruction; positions are relative to the first gene's start codon

Regulated operons:
- hypS-hypT. Site: GTTTGTATACTCTA at -71 (score 3.8). Genes: hypS (SMb20261): Putative L-lactate/Malate dehydrogenase; hypT (SMb20260): Putative hydroxyproline transporter.
- hypM-hypN-hypP-hypQ-hypO-hypE-hypX-hypY-hypZ. Site: TTTTGTATACTAAT at -101 (score 4.5). Genes: hypM (SMb20263): Predicted hydroxyproline ABC transporter, substrate-binding protein; hypN (SMb20264): Predicted hydroxyproline ABC transporter, permease protein; hypP (SMb20265): Predicted hydroxyproline ABC transporter, permease protein; hypQ (SMb20266): Predicted hydroxyproline ABC transporter, ATP-binding protein; hypO (SMb20267): D-amino acid dehydrogenase (EC 1.4.99.1) family protein in hydroxy-L-proline catabolic cluster; hypE (SMb20268): Proline racemase /4-hydroxyproline epimerase (EC 5.1.1.8); hypX (SMb20269): Putative citrate/isocitrate isomerase or aconitase ## predicted from clustering to proline racemase; hypY (SMb20270): Proline racemase /4-hydroxyproline epimerase (EC 5.1.1.8), possible pseudogene, inactive; hypZ (SMb20271): OsmC/Ohr family protein.
- hypR. Site: TTTTGTCGACAAGA at -24 (score 5.3). Genes: hypR (SMb20258): Predicted regulator for proline and hydrohyproline utilization, GntR family.
- hypD. Site: TTTTGTCGACAAAT at -108 (score 5.1). Genes: hypD (SMb20259): 1-pyrroline-4-hydroxy-2-carboxylate deaminase (EC 3.5.4.22) # predicted.
- hypH. Site: TAGAGTATACAAAC at -185 (score 3.8). Genes: hypH (SMb20262): Ketoglutarate semialdehyde dehydrogenase (EC 1.2.1.26) # hydroxy-L-proline-inducible.

Biological process: Proline and 4-hydrohyproline utilization
Effector: Proline
Regulator family: GntR/Others
Regulator locus tag: SMb20258
Regulog: HypR - Rhizobiales
